MNXR146115: 3-phenylpropanoate,NADH:oxygen oxidoreductase (2,3-hydroxylating)

Reaction: NADH (MNXM10) + 3-phenylpropanoate (MNXM1403) + H(+) (MNXM1) + O2 (MNXM735438) = 3-(cis-5,6-dihydroxycyclohexa-1,3-dien-1-yl)propanoate (MNXM730695) + NAD(+) (MNXM8)
Mass and charge balanced.
Compounds:
- NADH (MNXM10; chebi:57945), C21H27N7O14P2, charge -2, SMILES NC(=O)C1=CN([C@@H]2O[C@H](COP(=O)([O-])OP(=O)([O-])OC[C@H]3O[C@@H](N4C=NC5=C4N=CN=C5N)[C@H](O)[C@@H]3O)[C@@H](O)[C@H]2O)C=CC1
- 3-phenylpropanoate (MNXM1403; chebi:51057), C9H9O2, charge -1, SMILES O=C([O-])CCC1=CC=CC=C1
- H(+) (MNXM1; mnx:PROTON), H, charge 1, SMILES [H+]
- O2 (MNXM735438; chebi:15379), O2, charge 0, SMILES O=O
- 3-(cis-5,6-dihydroxycyclohexa-1,3-dien-1-yl)propanoate (MNXM730695; chebi:60087), C9H11O4, charge -1, SMILES O=C([O-])CCC1=CC=C[C@@H](O)[C@H]1O
- NAD(+) (MNXM8; chebi:57540), C21H26N7O14P2, charge -1, SMILES NC(=O)C1=CC=C[N+]([C@@H]2O[C@H](COP(=O)([O-])OP(=O)([O-])OC[C@H]3O[C@@H](N4C=NC5=C4N=CN=C5N)[C@H](O)[C@@H]3O)[C@@H](O)[C@H]2O)=C1
EC numbers: 1.14.12.19 (3-phenylpropanoate dioxygenase)

The same reaction in each source database:
- MetaCyc HCAMULTI-RXN: 3-phenylpropanoate + NADH + dioxygen + H+ => 3-(5,6-dihydroxycyclohexa-1,3-dien-1-yl)propanoate + NAD+
- Rhea 20357: 3-phenylpropanoate + NADH + O2 + H(+) = 3-(cis-5,6-dihydroxycyclohexa-1,3-dien-1-yl)propanoate + NAD(+)
- ModelSEED rxn04597 (3-phenylpropanoate,NADH:oxygen oxidoreductase (2,3-hydroxylating); 3-phenylpropanoate dioxygenase; 3-phenylpropionate dioxygenase; Hca dioxygenase; HcaA1A2CD; Phenylpropanoate Dioxygenase; R06782): NADH + O2 + H+ + Phenylpropanoate = NAD + cis-3-(3-carboxyethyl)-3,5-cyclohexadiene-1,2-diol
